OPN3 (opsin 3)
Homo sapiens, PhosphoSitePlus regulatory sites

Protein type: GPCR, family 1; Membrane protein, integral; Membrane protein, multi-pass; Receptor, GPCR
UniProt: Q9H1Y3

Modified sites with a known effect (2):
- Y140 phosphorylation: TVLAYERyIRVVHAR | domain 7tm_1 | process: carcinogenesis, induced | PMID 35180853
- S380 phosphorylation: FIITSDEsLSVDDSD | process: carcinogenesis, induced | PMID 35180853
